MNXR121191: reaction in the MetaNetX namespace

Reaction: D-4-hydroxyphenylglycine-L-seryl-L 4-hydroxyphenylglycine (MNXM164703) = nocardicin G (MNXM64827) + H2O (WATER)
Mass and charge balanced.
Compounds:
- D-4-hydroxyphenylglycine-L-seryl-L 4-hydroxyphenylglycine (MNXM164703; metacycM:CPD-19203), C19H21N3O7, charge 0, SMILES [NH3+][C@@H](C(=O)N[C@@H](CO)C(=O)N[C@H](C(=O)[O-])C1=CC=C(O)C=C1)C1=CC=C(O)C=C1
- nocardicin G (MNXM64827; chebi:131919), C19H19N3O6, charge 0, SMILES [NH3+][C@@H](C(=O)N[C@H]1CN([C@@H](C(=O)[O-])C2=CC=C(O)C=C2)C1=O)C1=CC=C(O)C=C1
- H2O (WATER; mnx:WATER), H2O, charge 0, SMILES [H]O[H]

The same reaction in each source database:
- MetaCyc RXN-17833: D-4-hydroxyphenylglycine-L-seryl-L 4-hydroxyphenylglycine => nocardicin G + H2O
- ModelSEED rxn42647: D-4-hydroxyphenylglycine-L-seryl-L 4-hydroxyphenylglycine = H2O + Nocardicin G
